Caption: Proposed biosynthesis pathway of phenolic compounds in cannabis seeds
Paper: Comprehensive review on cannabis seed phenolic compounds from extraction to functional applications. Chaymae Benkirane, et al. J Cannabis Res. 2026;8(NA). PMC12990579, F2
Pathway figure: Comprehensive review on cannabis seed phenolic compounds from extraction to functional applications
